Agmatine biosynthesis in Bacillus cereus (strain ATCC 14579 / DSM 31 / CCUG 7414 / JCM 2152 / NBRC 15305 / NCIMB 9373 / NCTC 2599 / NRRL B-3711)

Class: Amine and polyamine biosynthesis

Sub-pathway: agmatine from L-arginine
Step 1 of 1: Arginine decarboxylase, gene speA (BC_3962), UniProt Q819L4, EC 4.1.1.19
  L-arginine + H(+) = agmatine + CO2 [RHEA:17641]
  Cofactors: pyridoxal 5'-phosphate
  Location: Cytoplasm
